SynGO synapse annotation of Cfl1
GO-CAM causal activity model. Organism: Rattus norvegicus.
Rationale: Electrophysiology evidences showed that LTD of NMDAR EPSCs is blocked by a peptide that inhibits cofilin-1. 29/5/2017 Pim -Cofilin dom.neg. phospho-peptide was traced back to sequence MASGVAVSDGVIKVFN via PMID:15572107. Blast on uniprot website showed two ungapped hits in rat sequences (P45592(cofilin); A0A0G2KA35(partial cofilin clone in TrEMBL)). The peptide therefore can be regarded seen as specific for cofilin 1. - Uniprot states for cofillin-1: "Binds to F-actin and exhibits pH-sensitive F-actin depolymerizing activity" Since cofillin itself is known to exhibit actin-depolymerase activity, I have left the "regulates...." modification of synaptic structure uncheck since I reasoned that cofilin is performing the structure modification itself. - Fig.6 shows that loading of postsynaptic neurons with a a phosphorylated cofilin peptide bloacked LTD of NMDAR EPSCs.. Experimental description: Sprague-Dawley rats (3-4 weeks old)

Annotated activities:
1. activity of Cfl1 [patch-clamp recording, pharmacological assay: PMID 16025109]
   part of: modulation of chemical synaptic transmission (occurs in glutamatergic synapse (part of hippocampal formation)) [PMID 16025109]

Gene products: Cfl1